Pathway figure: The TGF-β/Smad pathway and its interrelationship with mediators of inflammatory signals
Paper: TGF-β/Smad signaling defects in inflammatory bowel disease: mechanisms and possible novel therapies for chronic inflammation. Claudio Fiocchi. J Clin Invest. 2001 Aug 15;108(4):523-526. PMC209413, F1
Candidate Homo sapiens genes, from OCR of the figure and alias matching: SMAD2, SMAD3, NOD2, JAK1, STAT1, SMAD7, SMAD4

Caption: Schematic representation of the TGF-β/Smad pathway and its interrelationship with mediators of inflammatory signals. Ligation of TGF-β to the constitutively active receptor type II (R-II) causes recruitment and phosphorylation (P) of receptor type I (R-I) and formation of a receptor complex. The activated receptor I phosphorylates receptor-regulated Smad2 and -3, which then form a complex with the common mediator Smad4. The Smad2/3-Smad4 complex translocates into the nucleus together with DNA-binding cofactors and binds to enhancers specific for TGF-β target genes. The inhibitory Smad7 antagonizes TGF-β signaling by interfering with the binding of Smad2 and -3 with the activated receptor complex. IFN-&ggr; inhibits the TGF-β/Smad signaling pathway by upregulating the expression of Smad7. TNF-&agr; inhibits the pathway by inducing AP-1 components (c-Jun and JunB) that directly interfere with the interaction of the Smad2/3-Smad4 complex with DNA. Activation of NF-&kgr;B by a variety of inflammatory stimuli may also regulate the TGF-β/Smad pathway, but whether this involves activation or inhibition of Smad7 is still unclear. The NOD2 mutation, recently described in some CD patients, is depicted to suggest how it could hypothetically diminish the anti-inflammatory action of TFG-β by impairing NF-&kgr;B activity.
